decaprenylphospho-beta-D-ribofuranose 2-oxidase
KEGG ortholog K16653
Symbol: dprE1
EC: 1.1.98.3

## Functional classification
KEGG Orthology (KO) > Not Included in Pathway or Brite > Unclassified: metabolism > Enzymes with EC numbers
Enzymes > 1. Oxidoreductases > 1.1  Acting on the CH-OH group of donors > 1.1.98  With other, known, physiological acceptors > 1.1.98.3  decaprenylphospho-beta-D-ribofuranose 2-dehydrogenase

## Genes in model organisms
Mycobacterium tuberculosis H37Rv: dprE1

## Cross-references
COG: COG0277

## References
Trefzer C et al. Benzothiazinones are suicide inhibitors of mycobacterial decaprenylphosphoryl-beta-D-ribofuranose 2'-oxidase DprE1. J Am Chem Soc 134:912-5 (2012) doi:10.1021/ja211042r
